Relations of Homo sapiens STS in Comparative Toxicogenomics Database, through Pathway Commons
Pathway Commons computed the links between genes from records about chemicals. Many just mean that two genes share a chemical or a treatment in the cited papers.

STS catalyses a step that follows the step catalysed by CYP17A1 [PMID 1606923, 7893148, 10049998, 16030167, 16054388, 17194026 and 1 more]; SLC22A8 [PMID 16054388, 16098483, 17255469].
STS catalyses a step that precedes the step catalysed by ABCB1 [PMID 15290871, 16054388]; AKR1C3 [PMID 16054388, 19010312, 20036328]; CGB3 [PMID 16054388, 22429990]; CGB5 [PMID 16054388, 22429990]; CGB8 [PMID 16054388, 22429990]; CYP19A1 [PMID 9435150, 16024248, 16030167, 16054388, 16397352, 16569475 and 3 more]; CYP2C19 [PMID 9714305, 16054388]; CYP3A4 [PMID 1449532, 2668275, 6957717, 9380738, 10337002, 12038704 and 2 more]; CYP3A5 [PMID 15845858, 16054388]; CYP3A7 [PMID 2668275, 6957717, 10337002, 12038704, 15845858, 15937338 and 3 more]; CYP7B1 [PMID 10588945, 16054388]; DHRS11 [PMID 16054388, 30926317]; FSHB [PMID 16054388, 17028438, 18535249, 29273543]; HSD17B1 [PMID 2668275, 6957717, 12943747, 16054388, 18855374]; HSD17B12 [PMID 16054388, 16166196, 17280614, 17641292]; HSD17B2 [PMID 2668275, 6957717, 8099587, 16054388]; HSD17B4 [PMID 16054388]; HSD17B7 [PMID 2668275, 2969800, 6957717, 12732193, 14643063, 16054388]; HSD3B1 [PMID 1606923, 2770297, 10049998, 10487690, 11134149, 11886493 and 4 more]; IGF2 [PMID 16054388, 24055520]; PRL [PMID 2948424, 16054388]; SULT1E1 [PMID 1588921, 2668275, 6957717, 8185618, 11535246, 16054388]; SULT2A1 [PMID 1588921, 1606923, 2668275, 6957717, 9799594, 10049998 and 16 more]; SULT2B1 [PMID 1606923, 9799594, 10049998, 12145317, 16054388, 16855051]; TGFB1 [PMID 16054388, 18635743].
STS changes the state of ABCG5 [PMID 16054388, 17055487]; ABCG8 [PMID 16054388, 17055487]; AR [PMID 12676605, 15994348, 16054388, 25969534, 33049310]; CXCL8 [PMID 16054388, 27239218]; CYP19A1 [PMID 16039845, 16054388]; CYP1A1 [PMID 16054388, 27966929]; CYP1A2 [PMID 16054388, 27966929]; CYP1B1 [PMID 16054388, 19563207, 27966929]; CYP3A4 [PMID 16054388, 27966929]; ESR1 [PMID 9048584, 11162928, 11518614, 11944962, 12127041, 12598185 and 13 more]; ESR2 [PMID 11518614, 15994348, 16054388, 19913605, 33049310]; FOS [PMID 16054388, 25969534]; IGFBP3 [PMID 16054388, 16368782]; JUN [PMID 16054388, 25969534]; MIR21 [PMID 16054388, 25969534]; NCOA1 [PMID 16054388, 23383871]; NR1I2 [PMID 16054388, 21291553, 33049310]; NRIP1 [PMID 16054388, 23383871]; PTK2 [PMID 16054388, 22700542]; SHBG [PMID 16054388, 25349334]; SULT2A1 [PMID 16054388, 24059442]; THRB [PMID 16054388, 33049310]; TNF [PMID 16054388, 27239218].
STS controls consumption of 17alpha-hydroxypregnenolone [PMID 1606923, 10049998, 16054388]; dehydroepiandrosterone sulfate [PMID 16054388]; equilenin [PMID 6874424]; estrone 3-sulfate [PMID 15597397, 16054388].
STS controls expression of TFF1 [PMID 31217279].
STS controls production of dehydroepiandrosterone [PMID 2668275, 6957717, 16054388]; estrone [PMID 2668275, 6957717, 16054388].
STS has its expression controlled by IGF2; NOG [PMID 27188386]; RELA [PMID 26220752]; TNF.
STS has its state changed by AQP7 [PMID 11972053, 32406909]; AQP9 [PMID 11972053, 19341753, 32406909]; AS3MT [PMID 28537708, 32406909]; CTSL [PMID 23968587, 32406909]; GSTO1 [PMID 16930657, 32406909]; PNP [PMID 12928150, 19248796, 32406909]; SLCO1B1 [PMID 16479312, 32406909].
STS is affected by (-)-demecolcine [PMID 23649840]; 2,3-Diphosphoglycerate [PMID 16178010]; 2-(2-amino-3-methoxyphenyl)chromen-4-one [PMID 16178010]; 2-hydroxy-5-nitrophenyl hydrogen sulfate [PMID 6874424]; 2-palmitoylglycerol [PMID 37199045]; 4-Hydroxytestosterone [PMID 11600235]; 4-\{[(5,5,8,8-tetramethyl-5,6,7,8-tetrahydronaphthalen-2-yl)carbonyl]amino\}benzoic acid [PMID 16178010]; 4-nitrophenyl hydrogen sulfate [PMID 6874424]; 6alpha-methylprednisolone [PMID 19192274]; 9-cis-retinoic acid [PMID 16178010]; Goe 6976 [PMID 16178010]; LY294002 [PMID 16178010, 24055520]; Lactic Acid [PMID 30851411]; N(alpha)-methyl-L-tryptophan [PMID 31054353]; N-acetylsphingosine [PMID 16178010]; N-benzyloxycarbonyl-L-leucyl-L-leucyl-L-leucinal [PMID 16178010, 24055520]; N-tosyl-L-phenylalanyl chloromethyl ketone [PMID 16178010]; PP2 [PMID 16178010]; Pregn-5-ene-3beta,20alpha-diol [PMID 11600235]; SB 203580 [PMID 24055520]; U0126 [PMID 16178010]; Vincristine [PMID 23649840]; afimoxifene [PMID 16849584]; aflatoxin M1 [PMID 30928695]; all-trans-retinoic acid [PMID 16178010, 21934132].
STS is affected by androst-5-ene-3beta,17beta-diol [PMID 11600235]; aristolochic acid A [PMID 33212167]; arotinoid acid [PMID 16178010]; arsenite(3-) [PMID 32406909]; azathioprine [PMID 19192274]; benzimidazoles [PMID 24055520]; benzo[a]pyrene [PMID 27901495]; bis(2-ethylhexyl) phthalate [PMID 31163220]; bortezomib [PMID 20977926, 24055520]; butan-1-ol [PMID 16178010]; carmustine [PMID 15980968]; celecoxib [PMID 16178010]; chlorpromazine [PMID 16178010]; cisplatin [PMID 27392435]; copper(II) sulfate [PMID 19549813]; curcumin [PMID 17198877]; cyclosporin A [PMID 20106945, 25562108]; danazol [PMID 11600235]; deguelin [PMID 16178010]; diclofenac [PMID 19192274]; diethylstilbestrol [PMID 15597397]; disodium tetraborate [PMID 6874424]; dorsomorphin [PMID 27188386]; doxorubicin [PMID 29803840]; ethyl methanesulfonate [PMID 23649840].
STS is affected by formaldehyde [PMID 23649840]; genistein [PMID 26865667]; gold molecular entity [PMID 34973136]; lipopolysaccharide [PMID 31217279]; mercury dibromide [PMID 26272509, 27188386]; methotrexate [PMID 19192274]; methyl methanesulfonate [PMID 23649840, 26011545]; nickel sulfate [PMID 22714537]; p-chloromercuribenzoic acid [PMID 26272509, 27188386]; paracetamol [PMID 21420995]; parthenolide [PMID 16178010]; peptide [PMID 24055520]; phenylmercury acetate [PMID 26272509, 27188386]; phorbol 13-acetate 12-myristate [PMID 26220752, 31217279]; phosphate [PMID 6874424]; phosphatidic acid [PMID 16178010]; piroxicam [PMID 19192274]; prednisolone [PMID 19192274]; propranolol [PMID 16178010]; rotenone [PMID 29955902]; rottlerin [PMID 16178010]; silicon dioxide [PMID 25895662]; sirolimus [PMID 16178010]; sodium aurothiomalate [PMID 19192274]; stilbenoid [PMID 15597397].
STS is affected by sulfamic acid [PMID 15597397]; tazarotene [PMID 16178010]; tazarotenic acid [PMID 16178010]; torcetrapib [PMID 23228038]; trichostatin A [PMID 24935251]; valproic acid [PMID 23179753, 24383497, 24935251, 25192806, 25979313, 26272509 and 3 more]; wortmannin [PMID 16178010, 24055520].
STS is in a complex with G3BP1.